# Chitin synthase 2 (CHS2, YBR038W, UniProt P14180); also called Chitin-UDP acetyl-glucosaminyl transferase 2

Organism: Saccharomyces cerevisiae S288C
EC: 2.4.1.16
Location: Membrane; Multi-pass membrane protein
General function: Involved in chitin synthase activity
Specific function: Essential for septum formation and cell division. CHS2 is required for maintaining normal cell morphology

## Pathways
Amino sugar and nucleotide sugar metabolism (PW002413); Amino sugar and nucleotide sugar metabolism (ec00520)

## Reactions
Uridine diphosphate-N-acetylglucosamine + Chitin => Uridine 5'-diphosphate + Chitin
Uridine diphosphate-N-acetylglucosamine => chitin + Uridine 5'-diphosphate + hydron

## Metabolites
Uridine diphosphate-N-acetylglucosamine; Uridine 5'-diphosphate; hydron; Chitin

## Gene Ontology
Function: UDP-glycosyltransferase activity; acetylglucosaminyltransferase activity; chitin synthase activity; catalytic activity; transferase activity; transferase activity, transferring glycosyl groups
Process: carbohydrate metabolic process; polysaccharide metabolic process; polysaccharide biosynthetic process; aminoglycan biosynthetic process; chitin biosynthetic process; metabolic process; primary metabolic process

## References
PMID 2533436, PMID 7813418, PMID 7775457, PMID 11875433, PMID 16847258, PMID 17287358, PMID 17563356, PMID 18407956